Pathway figure: Schematic model illustrating the cross-talk between the ET-1R axis and the YAP pathway
Paper: YAP and endothelin-1 signaling: an emerging alliance in cancer. Piera Tocci, et al. J Exp Clin Cancer Res. 2021;40:27. PMC7797087, F1
Candidate Homo sapiens genes, from OCR of the figure and alias matching: SRC, TP53, TF

Caption: Schematic model illustrating the cross-talk between the ET-1R axis and the YAP pathway. The ET-1R/β-arr1-generated signaling network instructs highly specific transcriptional programs through the binding of specific transcription factors (TF) as TEAD, NFY, and HIF-1α, that impact on the behaviour of cancer cells, promoting the amplification of an ET-1 autocrine vicious circuit, critically involved in tumor cell proliferation, survival, cell invasion and migration, epithelial-to-mesenchymal transition (EMT) and chemoresistance. The autocrine/paracrine release of ET-1 may in parallel impact on tumor microenvironment (TME) elements embedded in the extracellular matrix (ECM), affecting their features. ET-1 activating the ETBR expressed by endothelial cells (EC) and lymphatic endothelial cells (LEC) promotes angiogenesis and lymphangiogenesis. Moreover, ET-1R/YAP may sustain the growth, migration and contraction of cancer-associated fibroblasts (CAF), and may favour the maturation and activity of tumor-associated macrophages (TAM), sustaining the production of inflammatory cytokines crucial for tumor metastatization. In addition, ET-1 via ETBR may interfere with the recruitment of the tumor-infiltrating lymphocytes (TIL) to the tumor. Moreover, ET-1 sustains the production of proteins that modify the architecture of the ECM. These knowledge render the ET-1R receptors suitable targets for therapeutic interventions based on the use of dual ET-1R antagonists, as macitentan, able to simultaneously interfere with the ET-1R/β-arr1-induced signaling network and YAP in tumor cells and TME elements. Part of the figure is drawn using pictures from Servier Medical Art (https://smart.servier.com), licensed under a Creative Commons Attribution 3.0 Unported License (https://creativecommons.org/licenses/by/3.0)
